Organism: Homo sapiens

Ligands in cell-cell communication lists:
1. GABA (made or released through SLC32A1+GAD1): listed by CellPhoneDB v5; Signaling by GABA; ligand-receptor
2. GABA (made or released through SLC32A1+GAD2): listed by CellPhoneDB v5; Signaling by GABA; ligand-receptor
3. GABA (made or released through SLC6A1+GAD1): listed by CellPhoneDB v5; Signaling by GABA; ligand-receptor
4. GABA (made or released through SLC6A1+GAD2): listed by CellPhoneDB v5; Signaling by GABA; ligand-receptor
5. GABA (made or released through SLC6A11+GAD1): listed by CellPhoneDB v5; Signaling by GABA; ligand-receptor
6. GABA (made or released through SLC6A11+GAD2): listed by CellPhoneDB v5; Signaling by GABA; ligand-receptor
7. GABA (made or released through SLC6A12+GAD1): listed by CellPhoneDB v5; Signaling by GABA; ligand-receptor
8. GABA (made or released through SLC6A12+GAD2): listed by CellPhoneDB v5; Signaling by GABA; ligand-receptor
9. GABA (made or released through SLC6A13+GAD1): listed by CellPhoneDB v5; Signaling by GABA; ligand-receptor
10. GABA (made or released through SLC6A13+GAD2): listed by CellPhoneDB v5; Signaling by GABA; ligand-receptor
11. GABA (made or released through SLC6A6+GAD1): listed by CellPhoneDB v5; Signaling by GABA; ligand-receptor
12. GABA (made or released through SLC6A6+GAD2): listed by CellPhoneDB v5; Signaling by GABA; ligand-receptor
13. GABA (made or released through SLC6A8+GAD1): listed by CellPhoneDB v5; Signaling by GABA; ligand-receptor
14. GABA (made or released through SLC6A8+GAD2): listed by CellPhoneDB v5; Signaling by GABA; ligand-receptor
15. GAD1+SLC32A1: listed by OmniPath ligrecextra; PMID 23038269, 34417930
16. GAD1+SLC6A1: listed by OmniPath ligrecextra; PMID 23038269, 34417930
17. GAD1+SLC6A11: listed by OmniPath ligrecextra; PMID 23038269, 34417930
18. GAD1+SLC6A12: listed by OmniPath ligrecextra; PMID 23038269, 34417930
19. GAD1+SLC6A13: listed by OmniPath ligrecextra; PMID 23038269, 34417930
20. GAD1+SLC6A6: listed by OmniPath ligrecextra; PMID 23038269, 34417930
21. GAD1+SLC6A8: listed by OmniPath ligrecextra; PMID 23038269, 34417930
22. GAD2+SLC32A1: listed by OmniPath ligrecextra; PMID 23038269, 34417930
23. GAD2+SLC6A1: listed by OmniPath ligrecextra; PMID 23038269, 34417930
24. GAD2+SLC6A11: listed by OmniPath ligrecextra; PMID 23038269, 34417930
25. GAD2+SLC6A12: listed by OmniPath ligrecextra; PMID 23038269, 34417930
26. GAD2+SLC6A13: listed by OmniPath ligrecextra; PMID 23038269, 34417930
27. GAD2+SLC6A6: listed by OmniPath ligrecextra; PMID 23038269, 34417930
28. GAD2+SLC6A8: listed by OmniPath ligrecextra; PMID 23038269, 34417930
29. SLC32A1+GAD1: listed by CellChatDB v2; GABA-A signalling; non-protein signaling; PMID 34417930, 23038269
30. SLC32A1+GAD2: listed by CellChatDB v2; GABA-A signalling; non-protein signaling; PMID 34417930, 23038269
31. SLC6A1+GAD1: listed by CellChatDB v2; GABA-A signalling; non-protein signaling; PMID 34417930, 23038269
32. SLC6A1+GAD2: listed by CellChatDB v2; GABA-A signalling; non-protein signaling; PMID 34417930, 23038269
33. SLC6A11+GAD1: listed by CellChatDB v2; GABA-A signalling; non-protein signaling; PMID 34417930, 23038269
34. SLC6A11+GAD2: listed by CellChatDB v2; GABA-A signalling; non-protein signaling; PMID 34417930, 23038269
35. SLC6A12+GAD1: listed by CellChatDB v2; GABA-A signalling; non-protein signaling; PMID 34417930, 23038269
36. SLC6A12+GAD2: listed by CellChatDB v2; GABA-A signalling; non-protein signaling; PMID 34417930, 23038269
37. SLC6A13+GAD1: listed by CellChatDB v2; GABA-A signalling; non-protein signaling; PMID 34417930, 23038269
38. SLC6A13+GAD2: listed by CellChatDB v2; GABA-A signalling; non-protein signaling; PMID 34417930, 23038269
39. SLC6A6+GAD1: listed by CellChatDB v2; GABA-A signalling; non-protein signaling; PMID 34417930, 23038269
40. SLC6A6+GAD2: listed by CellChatDB v2; GABA-A signalling; non-protein signaling; PMID 34417930, 23038269
41. SLC6A8+GAD1: listed by CellChatDB v2; GABA-A signalling; non-protein signaling; PMID 34417930, 23038269
42. SLC6A8+GAD2: listed by CellChatDB v2; GABA-A signalling; non-protein signaling; PMID 34417930, 23038269

Receptor: GABRA3+GABRB3+GABRE